pyranose oxidase
Rhea reaction RHEA:10552

Enzyme classification: EC 1.1.3.10, pyranose oxidase
Equation: D-glucose + O2 = 2-dehydro-D-glucose + H2O2
Participants:
- D-glucose [D-glucopyranose]: CHEBI:4167; formula C6H12O6, charge 0; SMILES OC[C@H]1OC(O)[C@H](O)[C@@H](O)[C@@H]1O
- O2 [dioxygen]: CHEBI:15379; formula O2, charge 0; SMILES O=O
- 2-dehydro-D-glucose [2-dehydro-D-glucopyranose]: CHEBI:16609; formula C6H10O6, charge 0; SMILES O=C1C(O)O[C@H](CO)[C@@H](O)[C@@H]1O
- H2O2 [hydrogen peroxide]: CHEBI:16240; formula H2O2, charge 0; SMILES OO
Reaction SMILES (left to right): OC[C@H]1OC(O)[C@H](O)[C@@H](O)[C@@H]1O.O=O>>O=C1C(O)O[C@H](CO)[C@@H](O)[C@@H]1O.[H]OO[H]
Status: approved, chemically balanced.
Gene Ontology function: GO:0050233 pyranose oxidase activity
Cross-references: MetaCyc PYRANOSE-OXIDASE-RXN; KEGG R00302

Enzymes curated in Swiss-Prot (9 proteins, 9 organisms):
- Aspergillus nidulans (strain FGSC A4 / ATCC 38163 / CBS 112.46 / NRRL 194 / M139) (Emericella nidulans): p2ox, Pyranose 2-oxidase (Q5B2E9)
- Lyophyllum shimeji (Hon-shimeji) (Tricholoma shimeji): p2ox, Pyranose 2-oxidase (Q75ZP8)
- Peniophora sp. (strain SG) (White-rot fungus): p2ox, Pyranose 2-oxidase (Q8J136)
- Phanerodontia chrysosporium (White-rot fungus) (Sporotrichum pruinosum): p2ox, Pyranose 2-oxidase (Q6QWR1)
- Phlebiopsis gigantea (White-rot fungus) (Peniophora gigantea): p2ox, Pyranose 2-oxidase (Q6UG02)
- Trametes hirsuta (White-rot fungus) (Coriolus hirsutus): P2OX, Pyranose 2-oxidase (P59097)
- Trametes pubescens (White-rot fungus): p2ox, Pyranose 2-oxidase (Q5G234)
- Trametes versicolor (White-rot fungus) (Coriolus versicolor): P2OX, Pyranose 2-oxidase (P79076)
- Tricholoma matsutake (Matsutake mushroom) (Tricholoma nauseosum): p2ox, Pyranose 2-oxidase (Q8J2V8)

Literature: PMID:23356577, PMID:19317444, PMID:23578136, PMID:22012709
